Cetn4: innate immunity interactions
Curated in InnateDB. Organism: Mus musculus.

Stat4 interacts with Cetn4 (transcriptional regulation; Cetn4 dna). chromatin immunoprecipitation array, CD4-positive helper T cell, PMID 19710469